Repeat (part 1 of 2)
Organism: Homo sapiens
Source: UniProt keyword, keyword

Members (4957):
1. 113, A1BG, A1CF, AAAS, AAMP, ABCA1, ABCA10, ABCA12, ABCA13, ABCA2, ABCA3, ABCA4, ABCA5, ABCA6, ABCA7, ABCA8, ABCA9, ABCB1, ABCB11, ABCB4, ABCB5, ABCC1, ABCC10, ABCC11, ABCC12, ABCC2, ABCC3, ABCC4, ABCC5, ABCC6, ABCC8, ABCC9, ABCE1, ABCF1, ABCF2, ABCF3, ABI3BP, ABLIM1, ABLIM2, ABLIM3, ABTB1, ABTB2, ABTB3, ACAN, ACAP1, ACAP2, ACAP3, ACBD6, ACE, ACOT11
2. ACOT12, ACOT7, ACOT7L, ACOT9, ACRV1, ACTN1, ACTN2, ACTN3, ACTN4, ADAM29, ADAM30, ADAMTS1, ADAMTS10, ADAMTS12, ADAMTS13, ADAMTS14, ADAMTS15, ADAMTS16, ADAMTS17, ADAMTS18, ADAMTS19, ADAMTS2, ADAMTS20, ADAMTS3, ADAMTS5, ADAMTS6, ADAMTS7, ADAMTS8, ADAMTS9, ADAMTSL1, ADAMTSL2, ADAMTSL3, ADAMTSL4, ADAP1, ADAP2, ADAR, ADARB1, ADARB2, ADCY1, ADCY10, ADCY2, ADCY3, ADCY4, ADCY5, ADCY6, ADCY7, ADCY8, ADCY9, ADGRA2, ADGRA3
3. ADGRB1, ADGRB2, ADGRB3, ADGRE1, ADGRE2, ADGRE3, ADGRE4P, ADGRE5, ADGRF5, ADGRL4, ADGRV1, ADIPOQ, ADNP, ADNP2, AEBP2, AFAP1, AFAP1L1, AFAP1L2, AFDN, AFG2A, AFG2B, AFM, AFP, AFTPH, AGAP1, AGAP11, AGAP2, AGAP3, AGAP4, AGAP5, AGAP6, AGAP7P, AGER, AGFG1, AGFG2, AGRN, AHDC1, AHI1, AHNAK, AHR, AHSG, AIF1, AIF1L, AIP, AIPL1, AIRE, AJUBA, AKAP10, AKAP12, AKAP6
4. AKAP8, AKAP8L, ALB, ALCAM, ALK, ALMS1, ALPK2, ALPK3, ALS2, ALS2CL, AMBN, AMBP, AMBRA1, AMELX, AMELY, AMIGO1, AMIGO2, AMIGO3, ANAPC1, ANAPC5, ANAPC7, ANK1, ANK2, ANK3, ANKAR, ANKDD1A, ANKDD1B, ANKEF1, ANKFN1, ANKFY1, ANKHD1, ANKIB1, ANKK1, ANKLE1, ANKMY1, ANKMY2, ANKRA2, ANKRD1, ANKRD10, ANKRD11, ANKRD12, ANKRD13A, ANKRD13B, ANKRD13C, ANKRD13D, ANKRD16, ANKRD17, ANKRD18A, ANKRD18B, ANKRD19P
5. ANKRD2, ANKRD20A1, ANKRD20A2P, ANKRD20A3P, ANKRD20A4P, ANKRD20A5P, ANKRD20A8P, ANKRD22, ANKRD23, ANKRD24, ANKRD26, ANKRD26P1, ANKRD27, ANKRD28, ANKRD29, ANKRD30A, ANKRD30B, ANKRD30BL, ANKRD31, ANKRD33, ANKRD33B, ANKRD34A, ANKRD34B, ANKRD34C, ANKRD35, ANKRD36, ANKRD36B, ANKRD36C, ANKRD37, ANKRD39, ANKRD40, ANKRD42, ANKRD44, ANKRD45, ANKRD46, ANKRD49, ANKRD50, ANKRD52, ANKRD53, ANKRD54, ANKRD55, ANKRD6, ANKRD60, ANKRD61, ANKRD62, ANKRD63, ANKRD65, ANKRD66, ANKRD7, ANKRD9
6. ANKS1A, ANKS1B, ANKS3, ANKS4B, ANKS6, ANKZF1, ANOS1, ANP32A, ANP32B, ANP32CP, ANP32D, ANP32E, ANXA1, ANXA10, ANXA11, ANXA13, ANXA2, ANXA2P2, ANXA3, ANXA4, ANXA5, ANXA6, ANXA7, ANXA8, ANXA8L1, ANXA9, AP3D1, APAF1, APBA1, APBA2, APBA3, APBB1, APBB2, APBB3, APC, APC2, API5, APLF, APOA1, APOA4, APOBEC3B, APOBEC3D, APOBEC3F, APOBEC3G, APOE, APOH, APPBP2, AQP1, AQP10, AQP11
7. AQP12A, AQP12B, AQP2, AQP3, AQP4, AQP5, AQP6, AQP7, AQP8, AQP9, ARAP1, ARAP2, ARAP3, ARGLU1, ARHGAP12, ARHGAP27, ARHGAP35, ARHGAP39, ARHGAP5, ARHGEF37, ARHGEF38, ARIH1, ARIH2, ARMC12, ARMC2, ARMC3, ARMC5, ARMC6, ARMC7, ARMC8, ARMCX1, ARMCX2, ARMCX3, ARMCX4, ARMCX5, ARNT, ARNT2, ARPC1A, ARPC1B, ARRDC3, ARRDC4, ART3, ARVCF, ASAP1, ASAP2, ASAP3, ASB1, ASB10, ASB11, ASB12
8. ASB13, ASB14, ASB15, ASB16, ASB18, ASB2, ASB3, ASB4, ASB5, ASB6, ASB7, ASB8, ASB9, ASCC3, ASH1L, ASPG, ASPH, ASPM, ASPN, ASTN1, ASTN2, ASXL2, ASZ1, ATF7IP2, ATG16L1, ATG16L2, ATMIN, ATP7A, ATP7B, ATR, ATRN, ATRNL1, ATXN3, ATXN3L, AVIL, AXL, BABAM2, BAG1, BAG3, BAG5, BAG6, BAIAP3, BANK1, BARD1, BAZ2A, BBS4, BCAM, BCAN, BCL11A, BCL11B
9. BCL2L13, BCL3, BCL6, BCL6B, BCOR, BCORL1, BDP1, BEND2, BEND3, BFSP1, BFSP2, BGN, BICC1, BIRC2, BIRC3, BIRC6, BMAL1, BMAL2, BMP1, BMPER, BNC1, BNC2, BOC, BOP1, BPTF, BRAT1, BRCA1, BRCA2, BRD1, BRD2, BRD3, BRD4, BRD8, BRDT, BRF1, BRF2, BRPF1, BRPF3, BRWD1, BRWD3, BSN, BSPH1, BTAF1, BTBD7, BTBD8, BTN1A1, BTN3A1, BTN3A3, BTNL2, BTNL8
10. BTRC, BUB3, C1QA, C1QB, C1QC, C1QTNF4, C1QTNF9, C1QTNF9B, C1R, C1S, C2, C2CD3, C4BPA, C4BPB, C6, C7, C8A, C8B, CABIN1, CABP1, CABP2, CABP4, CABP5, CABP7, CACHD1, CACNA1A, CACNA1B, CACNA1C, CACNA1D, CACNA1E, CACNA1F, CACNA1G, CACNA1H, CACNA1I, CACNA1S, CAD, CADM1, CADM2, CADM3, CADM4, CALB1, CALB2, CALD1, CALM1, CALM2, CALM3, CALML3, CALML4, CALML5, CALML6
11. CALN1, CALR, CALR3, CALU, CAMTA1, CAMTA2, CAND1, CAND2, CANX, CAPG, CAPN1, CAPN10, CAPN11, CAPN13, CAPN14, CAPN15, CAPN2, CAPN3, CAPN7, CAPN8, CAPN9, CAPNS1, CAPNS2, CAPS, CAPS2, CAPSL, CARMIL1, CARMIL2, CARMIL3, CASK, CASKIN1, CASKIN2, CASP10, CASP8, CAST, CASZ1, CAVIN1, CBL, CBLB, CBLC, CBX1, CBX3, CBX5, CCBE1, CCDC168, CCDC6, CCDC62, CCIN, CCNL1, CCNL2
12. CD101, CD14, CD163, CD163L1, CD177, CD180, CD19, CD2, CD209, CD22, CD226, CD244, CD247, CD27, CD274, CD276, CD2AP, CD320, CD33, CD4, CD40, CD46, CD48, CD5, CD55, CD5L, CD6, CD68, CD7, CD84, CD93, CD96, CDADC1, CDC16, CDC20, CDC20B, CDC23, CDC27, CDC40, CDC42EP1, CDC5L, CDCP2, CDH1, CDH10, CDH11, CDH12, CDH13, CDH15, CDH16, CDH17
13. CDH18, CDH19, CDH2, CDH20, CDH22, CDH23, CDH24, CDH26, CDH3, CDH4, CDH5, CDH6, CDH7, CDH8, CDH9, CDHR1, CDHR2, CDHR3, CDHR4, CDHR5, CDKN1C, CDKN2A, CDKN2B, CDKN2C, CDKN2D, CDON, CDR1, CEACAM1, CEACAM16, CEACAM20, CEACAM5, CEACAM6, CEACAM7, CEACAM8, CEL, CELF1, CELF2, CELF3, CELF4, CELF5, CELF6, CELSR1, CELSR2, CELSR3, CEMIP, CEMIP2, CENPF, CEP104, CEP120, CEP72
14. CEP97, CETN1, CETN2, CETN3, CFAP251, CFAP337, CFAP410, CFAP43, CFAP44, CFAP46, CFAP52, CFAP57, CFAP70, CFB, CFH, CFHR1, CFHR2, CFHR3, CFHR4, CFHR5, CFI, CFLAR, CFP, CFTR, CGREF1, CHAD, CHADL, CHAF1B, CHD1, CHD2, CHD3, CHD4, CHD5, CHD6, CHD7, CHD8, CHD9, CHL1, CHORDC1, CHP1, CHP2, CHRD, CHRDL1, CHRDL2, CIAO1, CIB1, CIB2, CIB3, CIB4, CIITA
15. CIMAP1A, CIMAP1C, CIMAP1D, CKAP5, CLASP1, CLASP2, CLCN1, CLCN2, CLCN3, CLCN4, CLCN5, CLCN6, CLCN7, CLCNKA, CLCNKB, CLEC20A, CLEC4M, CLGN, CLIC6, CLIP1, CLIP2, CLIP3, CLIP4, CLMN, CLMP, CLOCK, CLPB, CLSPN, CLSTN1, CLSTN2, CLSTN3, CLTC, CLTCL1, CLUH, CLXN, CMIP, CMYA5, CNBP, CNN1, CNN2, CNN3, CNNM1, CNNM2, CNNM3, CNNM4, CNOT6, CNOT6L, CNTFR, CNTN1, CNTN2
16. CNTN3, CNTN4, CNTN5, CNTN6, CNTNAP1, CNTNAP2, CNTNAP3, CNTNAP3B, CNTNAP4, CNTNAP5, CNTRL, COA7, COBL, COBLL1, COCH, COIL, COL10A1, COL11A1, COL11A2, COL12A1, COL14A1, COL15A1, COL16A1, COL17A1, COL18A1, COL19A1, COL1A1, COL1A2, COL20A1, COL21A1, COL22A1, COL23A1, COL24A1, COL25A1, COL26A1, COL27A1, COL28A1, COL2A1, COL3A1, COL4A1, COL4A2, COL4A3, COL4A4, COL4A5, COL4A6, COL5A1, COL5A2, COL5A3, COL6A1, COL6A2
17. COL6A3, COL6A5, COL6A6, COL7A1, COL8A1, COL8A2, COL9A1, COL9A2, COL9A3, COLEC12, COLQ, COMP, COP1, COPA, COPB1, COPB2, COPG1, COPG2, COQ7, CORIN, CORO1A, CORO1B, CORO1C, CORO2A, CORO2B, CORO6, CORO7, CP, CPD, CPEB1, CPEB2, CPEB3, CPEB4, CPN2, CPNE1, CPNE2, CPNE3, CPNE4, CPNE5, CPNE6, CPNE7, CPNE8, CPNE9, CPS1, CPSF4, CPSF4L, CR1, CR1L, CR2, CRACR2A
18. CRACR2B, CRB1, CRB2, CREB3, CREBBP, CRELD1, CRELD2, CRIM1, CRIP2, CRIP3, CRISPLD1, CRISPLD2, CRK, CRKL, CRLF1, CRNKL1, CRTAC1, CRTAM, CRYBA1, CRYBA2, CRYBA4, CRYBB1, CRYBB2, CRYBB3, CRYBG1, CRYBG2, CRYBG3, CRYGA, CRYGB, CRYGC, CRYGD, CRYGN, CRYGS, CSDE1, CSF1R, CSF2RB, CSF3R, CSMD1, CSMD2, CSMD3, CSPG4, CSRP1, CSRP2, CSRP3, CSTF1, CSTF2, CSTF2T, CSTF3, CTCF, CTCFL
19. CTNNB1, CTNNBL1, CTNND1, CTNND2, CTNS, CTR9, CTTN, CTTNBP2, CUBN, CUL9, CUX1, CUX2, CUZD1, CXADR, CYLC1, CYLC2, CYLD, DAPK1, DAW1, DAZ1, DAZ2, DAZ3, DAZ4, DAZAP1, DBF4, DCAF1, DCAF10, DCAF11, DCAF12, DCAF12L1, DCAF12L2, DCAF13, DCAF4, DCAF4L1, DCAF4L2, DCAF5, DCAF6, DCAF7, DCAF8, DCAF8L1, DCAF8L2, DCC, DCDC1, DCDC2, DCDC2B, DCDC2C, DCHS1, DCHS2, DCLK1, DCLK2
20. DCN, DCX, DDB1, DDB2, DDC, DDX21, DDX4, DEF8, DELE1, DENND3, DENND4A, DENND4B, DENND5A, DENND5B, DEPTOR, DGCR8, DGKA, DGKB, DGKD, DGKE, DGKG, DGKH, DGKI, DGKK, DGKQ, DGKZ, DHX36, DHX9, DIAPH1, DIAPH2, DIAPH3, DICER1, DLAT, DLG1, DLG2, DLG3, DLG4, DLG5, DLK1, DLK2, DLL1, DLL3, DLL4, DMAC2L, DMBT1, DMD, DMTF1, DMTN, DMWD, DMXL1
21. DMXL2, DNAAF1, DNAAF10, DNAAF11, DNAAF4, DNAAF5, DNAH10, DNAH11, DNAH12, DNAH17, DNAH2, DNAH5, DNAH6, DNAH7, DNAH8, DNAH9, DNAI1, DNAI2, DNAI3, DNAI4, DNAJA1, DNAJA2, DNAJA3, DNAJA4, DNAJB2, DNAJC1, DNAJC10, DNAJC2, DNAJC21, DNAJC3, DNAJC6, DNAJC7, DNAL1, DND1, DNER, DNMBP, DNMT1, DOC2A, DOC2B, DOCK9, DOHH, DOT1L, DPF1, DPF2, DPF3, DPH7, DPT, DPYD, DRC3, DRD4
22. DROSHA, DRP2, DSC1, DSC2, DSC3, DSCAM, DSCAML1, DSG1, DSG2, DSG3, DSG4, DSP, DST, DTL, DTX1, DTX2, DTX4, DUOX1, DUOX2, DUS3L, DUX1, DUX3, DUX4, DUX4L2, DUX4L3, DUX4L4, DUX4L5, DUX4L6, DUX4L7, DUX4L9, DUX5, DUXA, DUXB, DYNC1H1, DYNC1I1, DYNC1I2, DYNC2I1, DYNC2I2, DYSF, DZANK1, E4F1, EBI3, ECM1, ECM2, ECPAS, ECT2, EDA2R, EDAR, EDC4, EDIL3
23. EDRF1, EED, EFCAB11, EFCAB13, EFCAB14, EFCAB2, EFCAB3, EFCAB6, EFCAB7, EFCAB8, EFCAB9, EFEMP1, EFEMP2, EFHB, EFHC1, EFHC2, EFHD1, EFHD2, EGF, EGFL6, EGFL7, EGFL8, EGFLAM, EGFR, EGR1, EGR2, EGR3, EGR4, EHMT1, EHMT2, EIF2A, EIF2AK1, EIF2AK2, EIF2AK4, EIF3A, EIF3B, EIF3I, EIF4G3, EIPR1, ELAVL1, ELAVL2, ELAVL3, ELAVL4, ELFN1, ELFN2, ELN, ELP2, ELSPBP1, EMB, EMC2
24. EML1, EML2, EML3, EML4, EML5, EML6, ENAH, ENC1, ENDOU, ENPP1, ENPP2, ENPP3, EP300, EPAS1, EPCAM, EPHA1, EPHA10, EPHA2, EPHA3, EPHA4, EPHA5, EPHA6, EPHA7, EPHA8, EPHB1, EPHB2, EPHB3, EPHB4, EPHB6, EPN1, EPN2, EPN3, EPPK1, EPRS1, EPS15, EPS15L1, EPYC, ERBB4, ERBIN, ERCC4, ERCC6L, ERCC8, ERLEC1, ERVK-10, ERVK-19, ERVK-21, ERVK-24, ERVK-5, ERVK-6, ERVK-7
25. ERVK-8, ERVK-9, ESAM, ESPN, ESPNL, ESRP1, ESRP2, ESX1, ESYT1, ESYT2, ESYT3, EVA1C, EVPL, EWSR1, EYS, F10, F11, F11R, F12, F13B, F2, F5, F7, F8, F9, FADS6, FAM89B, FANCG, FANK1, FARP1, FARP2, FAS, FAT1, FAT2, FAT3, FAT4, FBLIM1, FBLN1, FBLN2, FBLN5, FBLN7, FBN1, FBN2, FBN3, FBXL12, FBXL13, FBXL14, FBXL15, FBXL16, FBXL18
26. FBXL19, FBXL2, FBXL20, FBXL21P, FBXL3, FBXL4, FBXL5, FBXL6, FBXL7, FBXO10, FBXO11, FBXO42, FBXW10, FBXW10B, FBXW11, FBXW12, FBXW2, FBXW4, FBXW5, FBXW7, FBXW8, FBXW9, FCAR, FCER1A, FCER2, FCGBP, FCGR1A, FCGR1BP, FCGR2A, FCGR2B, FCGR2C, FCGR3A, FCGR3B, FCHSD1, FCHSD2, FCN1, FCN2, FCN3, FCRL1, FCRL2, FCRL3, FCRL4, FCRL5, FCRL6, FCRLA, FCRLB, FEM1A, FEM1B, FEM1C, FER1L5
27. FER1L6, FETUB, FEZF1, FEZF2, FGD1, FGD2, FGD3, FGD4, FGD5, FGD6, FGFR1, FGFR2, FGFR3, FGFR4, FGFRL1, FHL1, FHL2, FHL3, FHL5, FICD, FIZ1, FKBP10, FKBP14, FKBP4, FKBP5, FKBP6, FKBP7, FKBP8, FKBP9, FKBP9P1, FKBPL, FLG, FLG2, FLII, FLNA, FLNB, FLNC, FLRT1, FLRT2, FLRT3, FLT1, FLT4, FLVCR2, FLYWCH1, FMOD, FMR1, FN1, FNBP4, FNDC1, FNDC3A
28. FNDC3B, FNDC7, FNTA, FNTB, FRAS1, FREM1, FREM2, FREM3, FRMPD2, FRMPD2B, FSD2, FSHR, FSIP2, FST, FSTL1, FSTL3, FSTL4, FSTL5, FUBP1, FUBP3, FURIN, FUS, FXR1, FXR2, FYB1, FZR1, G2E3, GABBR1, GABPB1, GABPB2, GAN, GAR1, GAS6, GAS8-AS1, GATA1, GATA2, GATA3, GATA4, GATA5, GATA6, GC, GCA, GCKR, GCN1, GEMIN5, GFI1, GFI1B, GFPT1, GFPT2, GFRA1
29. GIMAP8, GIT1, GIT2, GLDN, GLG1, GLI1, GLI2, GLI3, GLI4, GLIS1, GLIS2, GLIS3, GLOD4, GLRX3, GLS, GLS2, GLTP, GNB1, GNB1L, GNB2, GNB3, GNB4, GNB5, GNPTAB, GON4L, GORASP1, GORASP2, GP1BA, GP5, GP6, GPANK1, GPD2, GPKOW, GPLD1, GPR158, GPSM1, GPSM2, GPSM3, GRAP, GRAP2, GRB2, GRID2IP, GRIP1, GRIP2, GRN, GRSF1, GRWD1, GSN, GTF2B, GTF2H1
30. GTF2I, GTF2IRD1, GTF2IRD2, GTF2IRD2B, GTF3A, GTF3C2, GTF3C3, GTSF1, GTSF1L, GUCA1A, GUCA1B, GUCA1C, GZF1, HABP2, HACE1, HAPLN1, HAPLN2, HAPLN3, HAPLN4, HAVCR1, HCCS, HCFC1, HCFC2, HCG22, HCLS1, HDAC6, HDAC7, HDLBP, HDX, HEATR1, HEATR3, HEATR4, HEATR5A, HEATR5B, HEATR6, HECTD1, HECW1, HECW2, HEG1, HELZ2, HEPACAM2, HEPH, HEPHL1, HERC1, HERC2, HERC3, HERC4, HERC5, HERC6, HERVK
31. HGF, HGFAC, HHIP, HHLA2, HIC1, HIC2, HIF1A, HIF3A, HINFP, HIRA, HIVEP1, HIVEP2, HIVEP3, HK1, HK2, HK3, HKDC1, HMCN1, HMCN2, HMGA1, HMGA2, HMGB1, HMGB1P1, HMGB2, HMGB3, HMGB4, HMMR, HMOX2, HNRNPA0, HNRNPA1, HNRNPA1L2, HNRNPA1L3, HNRNPA2B1, HNRNPA3, HNRNPAB, HNRNPD, HNRNPDL, HNRNPF, HNRNPH1, HNRNPH2, HNRNPH3, HNRNPK, HNRNPL, HNRNPLL, HNRNPM, HNRNPR, HNRNPUL1, HOMEZ, HP, HP1BP3
32. HPCA, HPCAL1, HPCAL4, HPD, HPDL, HPS1, HPX, HRC, HRG, HRNR, HSPBP1, HSPG2, HTATSF1, HTT, IBTK, ICAM1, ICAM2, ICAM3, ICAM4, ICAM5, IFI16, IFIH1, IFIT1, IFIT1B, IFIT2, IFIT3, IFIT5, IFNAR1, IFNGR2, IFT122, IFT140, IFT172, IFT56, IFT70A, IFT70B, IFT80, IFT88, IGDCC3, IGDCC4, IGF1R, IGF2BP1, IGF2BP2, IGF2BP3, IGF2R, IGFALS, IGFN1, IGHA2, IGHE, IGHG3, IGLON5
33. IGSF1, IGSF10, IGSF11, IGSF21, IGSF22, IGSF3, IGSF5, IGSF8, IGSF9, IGSF9B, IK, IKZF1, IKZF2, IKZF3, IKZF4, IKZF5, IL10RB, IL11RA, IL12RB1, IL12RB2, IL13RA1, IL13RA2, IL16, IL18R1, IL18RAP, IL1R1, IL1R2, IL1RAP, IL1RAPL1, IL1RAPL2, IL1RL1, IL1RL2, IL20RA, IL20RB, IL21R, IL22RA1, IL22RA2, IL23R, IL27RA, IL2RA, IL31RA, IL5RA, IL6R, IL6ST, ILF3, ILK, IMPDH1, IMPDH2, IMPG1, IMPG2
34. INPP5D, INPP5E, INPP5J, INSM1, INSM2, INSR, INSRR, INTS4, INTS8, INVS, IPO11, IPO13, IPO4, IPO5, IPP, IQANK1, IQCB1, IQCE, IQCF1, IQCF2, IQCF5, IQCF6, IQCN, IQGAP1, IQGAP2, IQGAP3, IRS1, IRS4, ISG15, ISL1, ISL2, ISLR, ISLR2, ITCH, ITFG2, ITGA1, ITGA10, ITGA11, ITGA2, ITGA2B, ITGA3, ITGA4, ITGA5, ITGA6, ITGA7, ITGA8, ITGA9, ITGAD, ITGAE, ITGAL
35. ITGAM, ITGAV, ITGAX, ITGB1, ITGB1BP2, ITGB2, ITGB3, ITGB4, ITGB5, ITGB6, ITGB7, ITGB8, ITGBL1, ITPR1, ITPR2, ITPR3, ITSN1, ITSN2, IVL, IVNS1ABP, IWS1, JADE1, JADE2, JADE3, JAG1, JAG2, JAK1, JAK2, JAK3, JAML, JAZF1, JPH1, JPH2, JPH3, JPH4, JUP, KALRN, KANK1, KANK2, KANK3, KANK4, KAT6A, KAT6B, KATNB1, KAZN, KBTBD11, KBTBD12, KBTBD13, KBTBD2, KBTBD3
36. KBTBD4, KBTBD6, KBTBD7, KBTBD8, KCNA5, KCNIP1, KCNIP2, KCNIP3, KCNIP4, KCP, KCTD19, KCTD3, KCTD9, KDM2A, KDM2B, KDM4A, KDM4B, KDM4C, KDM5A, KDM5B, KDM5C, KDM5D, KDM6A, KDR, KEAP1, KERA, KHSRP, KIAA0319, KIAA0319L, KIDINS220, KIF21A, KIF21B, KIFAP3, KIR2DL1, KIR2DL2, KIR2DL3, KIR2DL4, KIR2DL5A, KIR2DL5B, KIR2DS1, KIR2DS2, KIR2DS3, KIR2DS4, KIR2DS5, KIR3DL1, KIR3DL2, KIR3DL3, KIR3DS1, KIR3DX1, KIRREL1
37. KIRREL2, KIRREL3, KIT, KL, KLB, KLC1, KLC2, KLC3, KLC4, KLF1, KLF10, KLF11, KLF12, KLF13, KLF14, KLF15, KLF16, KLF17, KLF18, KLF2, KLF3, KLF4, KLF5, KLF6, KLF7, KLF8, KLF9, KLHDC1, KLHDC10, KLHDC2, KLHDC3, KLHDC4, KLHDC7A, KLHDC7B, KLHDC8A, KLHDC8B, KLHDC9, KLHL1, KLHL10, KLHL11, KLHL12, KLHL13, KLHL14, KLHL15, KLHL17, KLHL18, KLHL2, KLHL20, KLHL21, KLHL22
38. KLHL23, KLHL24, KLHL25, KLHL26, KLHL28, KLHL29, KLHL3, KLHL30, KLHL31, KLHL32, KLHL33, KLHL34, KLHL35, KLHL36, KLHL38, KLHL4, KLHL40, KLHL41, KLHL42, KLHL5, KLHL6, KLHL7, KLHL8, KLHL9, KLKB1, KMT2A, KMT2B, KMT2C, KMT2D, KNDC1, KNG1, KNL1, KPNA1, KPNA2, KPNA3, KPNA4, KPNA5, KPNA6, KPNA7, KPNB1, KRIT1, KRTAP1-1, KRTAP1-3, KRTAP1-4, KRTAP1-5, KRTAP10-1, KRTAP10-10, KRTAP10-11, KRTAP10-12, KRTAP10-2
39. KRTAP10-3, KRTAP10-4, KRTAP10-5, KRTAP10-6, KRTAP10-7, KRTAP10-8, KRTAP10-9, KRTAP11-1, KRTAP12-1, KRTAP12-2, KRTAP12-3, KRTAP12-4, KRTAP13-1, KRTAP13-2, KRTAP13-3, KRTAP13-4, KRTAP16-1, KRTAP17-1, KRTAP19-1, KRTAP19-2, KRTAP19-3, KRTAP19-4, KRTAP19-5, KRTAP19-6, KRTAP19-7, KRTAP19-8, KRTAP2-1, KRTAP2-2, KRTAP2-3, KRTAP2-4, KRTAP20-1, KRTAP20-2, KRTAP20-3, KRTAP20-4, KRTAP21-1, KRTAP21-2, KRTAP21-3, KRTAP22-1, KRTAP23-1, KRTAP24-1, KRTAP25-1, KRTAP26-1, KRTAP27-1, KRTAP29-1, KRTAP3-1, KRTAP3-2, KRTAP3-3, KRTAP4-1, KRTAP4-11, KRTAP4-12
40. KRTAP4-16, KRTAP4-2, KRTAP4-3, KRTAP4-4, KRTAP4-5, KRTAP4-6, KRTAP4-7, KRTAP4-8, KRTAP4-9, KRTAP5-1, KRTAP5-10, KRTAP5-11, KRTAP5-2, KRTAP5-3, KRTAP5-4, KRTAP5-5, KRTAP5-6, KRTAP5-7, KRTAP5-8, KRTAP5-9, KRTAP6-1, KRTAP6-2, KRTAP6-3, KRTAP7-1, KRTAP8-1, KRTAP9-1, KRTAP9-2, KRTAP9-3, KRTAP9-4, KRTAP9-6, KRTAP9-7, KRTAP9-8, KRTAP9-9, L1CAM, L3MBTL1, L3MBTL2, L3MBTL3, L3MBTL4, LAD1, LAG3, LAMA1, LAMA2, LAMA3, LAMA4, LAMA5, LAMB1, LAMB2, LAMB3, LAMB4, LAMC1
41. LAMC2, LAMC3, LASP1, LAYN, LCP1, LDB3, LDLR, LDLRAD1, LDLRAD3, LEPR, LGALS12, LGALS3, LGALS4, LGALS8, LGALS9, LGALS9B, LGALS9C, LGI1, LGI2, LGI3, LGI4, LGR4, LGR5, LGR6, LHCGR, LHX1, LHX2, LHX3, LHX4, LHX5, LHX6, LHX8, LHX9, LIAT1, LIFR, LIG4, LILRA1, LILRA2, LILRA3, LILRA4, LILRA5, LILRA6, LILRB1, LILRB2, LILRB3, LILRB4, LILRB5, LIMD1, LIMK1, LIMK2
42. LIMS1, LIMS2, LIN28A, LIN28B, LINGO1, LINGO2, LINGO3, LINGO4, LLGL1, LLGL2, LMCD1, LMO1, LMO2, LMO3, LMO4, LMOD1, LMX1A, LMX1B, LNX1, LNX2, LONRF1, LONRF2, LONRF3, LORICRIN, LOXHD1, LOXL2, LOXL3, LOXL4, LPA, LPCAT1, LPCAT2, LPP, LPXN, LRBA, LRCH1, LRCH2, LRCH3, LRCH4, LRFN1, LRFN2, LRFN3, LRFN4, LRFN5, LRG1, LRGUK, LRIG1, LRIG2, LRIG3, LRIT1, LRIT2
43. LRIT3, LRMDA, LRP1, LRP10, LRP12, LRP1B, LRP2, LRP2BP, LRP3, LRP4, LRP5, LRP5L, LRP6, LRP8, LRPPRC, LRR1, LRRC1, LRRC10, LRRC10B, LRRC14, LRRC14B, LRRC15, LRRC17, LRRC18, LRRC19, LRRC2, LRRC20, LRRC23, LRRC24, LRRC25, LRRC26, LRRC27, LRRC28, LRRC3, LRRC30, LRRC31, LRRC32, LRRC34, LRRC36, LRRC37A, LRRC37A2, LRRC37A3, LRRC37B, LRRC38, LRRC39, LRRC3B, LRRC3C, LRRC4, LRRC40, LRRC41
44. LRRC42, LRRC43, LRRC45, LRRC46, LRRC47, LRRC49, LRRC4B, LRRC4C, LRRC51, LRRC52, LRRC53, LRRC55, LRRC56, LRRC57, LRRC58, LRRC59, LRRC61, LRRC63, LRRC66, LRRC69, LRRC7, LRRC70, LRRC71, LRRC72, LRRC73, LRRC74A, LRRC74B, LRRC75A, LRRC75B, LRRC8A, LRRC8B, LRRC8C, LRRC8D, LRRC8E, LRRC9, LRRCC1, LRRD1, LRRIQ1, LRRIQ3, LRRIQ4, LRRK1, LRRK2, LRRN1, LRRN2, LRRN3, LRRN4, LRRTM1, LRRTM2, LRRTM3, LRRTM4
45. LRSAM1, LRTM1, LRTM2, LRWD1, LSAMP, LSM11, LSS, LTBP1, LTBP2, LTBP3, LTBP4, LTBR, LTF, LTN1, LUM, LURAP1, LXN, LY75, LY9, LYAR, LYPD3, LYPD4, LYST, LZTR1, MACF1, MADCAM1, MAG, MAGEC1, MAGEC3, MAGED1, MAGEE1, MAGEE2, MAGI1, MAGI2, MAGI3, MALRD1, MALT1, MAMDC2, MAMDC4, MAP1A, MAP1B, MAP2, MAP3K10, MAP3K11, MAP3K12, MAP3K13, MAP3K21, MAP3K9, MAP4, MAPK15
46. MAPK8IP1, MAPKBP1, MAPT, MARF1, MASP1, MASP2, MATN1, MATN2, MATN3, MATN4, MATR3, MAU2, MAZ, MBD1, MBIP, MBL2, MBNL1, MBNL2, MBNL3, MBTD1, MCAM, MCFD2, MCPH1, MCTP1, MCTP2, MDC1, MDGA1, MDGA2, MDN1, MECOM, MECP2, MED1, MED13, MED13L, MED14, MED16, MED24, MEGF10, MEGF11, MEGF6, MEGF8, MEGF9, MELTF, MERTK, MESP1, MESP2, MET, MEX3A, MEX3B, MEX3C
47. MEX3D, MFGE8, MFHAS1, MFRP, MGAM, MGAM2, MIB1, MIB2, MICU1, MICU2, MICU3, MID1, MID2, MILR1, MIOS, MIP, MKI67, MKLN1, MKRN1, MKRN2, MKRN3, MKRN4P, MLLT10, MLLT6, MLPH, MLST8, MMP1, MMP10, MMP11, MMP12, MMP13, MMP14, MMP15, MMP16, MMP17, MMP19, MMP2, MMP20, MMP21, MMP24, MMP25, MMP27, MMP28, MMP3, MMP8, MMP9, MMS19, MOBP, MORN1, MORN2
48. MORN3, MORN4, MORN5, MPDU1, MPDZ, MPHOSPH8, MPL, MPP2, MPP3, MPP4, MPP7, MPRIP, MPST, MRC1, MRC2, MROH1, MROH2A, MROH2B, MROH5, MROH6, MROH7, MROH9, MRPS27, MRTFA, MRTFB, MSI1, MSI2, MST1, MST1L, MST1R, MTCH1, MTCH2, MTERF1, MTERF4, MTF1, MTF2, MTOR, MTPN, MTR, MUC1, MUC12, MUC13, MUC16, MUC17, MUC19, MUC2, MUC20, MUC21, MUC22, MUC3A
49. MUC4, MUC5AC, MUC5B, MUC6, MUC7, MUCL1, MUSK, MVP, MXRA5, MXRA8, MYADM, MYADML2, MYB, MYBL1, MYBL2, MYBPC1, MYBPC2, MYBPC3, MYBPH, MYBPHL, MYCBP2, MYEF2, MYL1, MYL10, MYL11, MYL12A, MYL12B, MYL2, MYL3, MYL4, MYL5, MYL6, MYL6B, MYL7, MYL9, MYLK, MYNN, MYO10, MYO15A, MYO15B, MYO16, MYO19, MYO1A, MYO1B, MYO1C, MYO1D, MYO1H, MYO3A, MYO3B, MYO5A
50. MYO5B, MYO5C, MYO7A, MYO7B, MYO9A, MYO9B, MYOCD, MYOF, MYOM1, MYOM2, MYOM3, MYOT, MYPN, MYRIP, MYT1, MYT1L, MZF1, NAA15, NAA16, NAA25, NACA, NAIP, NALCN, NANOG, NANOGP1, NANOGP8, NASP, NBAS, NBEA, NBEAL1, NBEAL2, NBPF1, NBPF10, NBPF11, NBPF12, NBPF14, NBPF15, NBPF19, NBPF20, NBPF26, NBPF3, NBPF4, NBPF6, NBPF7P, NBPF8, NBPF9, NCALD, NCAM1, NCAM2, NCAN
51. NCAPD3, NCAPG, NCF1, NCF1B, NCF1C, NCF2, NCK1, NCK2, NCL, NCOA1, NCOA2, NCOA3, NCOA6, NCOR1, NCOR2, NCR1, NCR3LG1, NCS1, NDFIP1, NDFIP2, NDNF, NDRG1, NDUFA8, NDUFS8, NEB, NEBL, NECAB1, NECAB2, NECAP1, NECAP2, NECTIN1, NECTIN2, NECTIN3, NECTIN4, NEDD1, NEDD4, NEDD4L, NEFH, NEFM, NEGR1, NEIL3, NEK8, NEK9, NELFE, NELL1, NELL2, NEO1, NETO1, NETO2, NEU1